# High-affinity zinc uptake system membrane protein znuB (znuB, PA5501)

Organism: Pseudomonas aeruginosa PAO1
Location: Cell inner membrane; Multi-pass membrane protein
General function: Involved in ATP binding
Specific function: Involved in the high-affinity zinc uptake transport system